EC 3.1.4.35: 3',5'-cyclic-GMP phosphodiesterase (BRENDA) (part 2 of 11)
Reaction: guanosine 3',5'-cyclic phosphate + H2O = GMP

Protein (continued):
- isoenzymes PDE5A1, PDE5A2 and PDE5A3; Homo sapiens [Lin 2000]
- isoform PDE5; Homo sapiens, Rattus norvegicus, Oryctolagus cuniculus, Bos taurus [Dolci 2006, Oelke 2006, Witwicka 2007, Murthy 2008a, Nagendran 2007, Filippi 2007, Rutten 2007, Blount 2007]
- isoform PDE6; Homo sapiens, Bos taurus, Mus musculus [Wilson 2006, Guo 2006, Grant 2006, Tsang 2006, Guo 2007]
- isoforms PDE5, PDE6; Dictyostelium discoideum [Bader 2007]
- isoforms PDE5, three splice variants: PDE5A1, PDE5A2, PDE5A3. Enzyme promoters are sensitive to cGMP or cAMP stimulation; Homo sapiens [Lin 2006]
- methods of enzyme determination; Bos taurus [Liebman 1982]
- overview; vertebrata [Yamazaki 1988a]
- pregnant rat; Rattus norvegicus [Knight 2007]
- recombinant PDE5A1; Homo sapiens [Dell'Agli 2006]
- recombinant and native; Homo sapiens [Zhang 2004]
- sea urchin; Strongylocentrotus purpuratus [Utarabhand 1993]
- silkworm; Bombyx mori [Morishima 1975]
- spontaneous hypertensive rats; Rattus norvegicus [Hosogai 2001]
- strains AX3 and DH1; Dictyostelium [Bosgraaf 2002]
- PDE5 (Q864F1) (PDE5 (Q864F1): fragment); Sus scrofa [Sasseville 2008]
- Pde5a (O54735); Rattus norvegicus [Dadvar 2009]
- Pde5a (O54735) (isoforms PDE5, PDE9); Rattus norvegicus [de Vente 2006]
- PDE5A (O76074); Homo sapiens [Sung 2003, Huai 2004, Kay?k 2017]
- PDE5A (O76074) (PDE5A); Homo sapiens [Santos-Silva 2008]
- PDE5A (O76074) (isoform PDE5A); Homo sapiens [Biswas 2008, Xiong 2006]
- PDE5A (O76074) (isoform PDE5A1); Homo sapiens [Zoraghi 2007]
- PDE5A (O76074) (splice variants PDE5A1 and PDE5A2); Homo sapiens [Sopory 2004]
- PDE5A (O76074), PDE9A (O76083) (PDE5A (O76074): PDE5A; PDE9A (O76083): PDE9A); Homo sapiens [Lakics 2010]
- Pde5a (Q8CG03); Mus musculus [Heikaus 2008]
- PDE6C (P52731); Gallus gallus [Huang 2004, Martinez 2008]
- PDE6G (Q8UUY2), PDE6B (Q8UUY6), PDE6A (Q8UUY7); Lithobates pipiens [Yamazaki 2002]
- Pde9a (O70628); Mus musculus [van Staveren 2002, Wunder 2005]
- PDE9A (O76083) (splice variants PDE9A5 and PDE9A1); Homo sapiens [Wang 2003]
- Pde9a (Q8QZV1); Rattus norvegicus [van Staveren 2002]
- PDEalpha (Q2V2M6); Plasmodium falciparum [Yuasa 2005]
- pdeD (Q8MLZ3) (strains NC4, XP55 and NP377); Dictyostelium discoideum [Meima 2002]

Natural substrates and products:
- PDE5 controls the soluble but not the particulate pool of cGMP in rat cardiomyocytes; Rattus norvegicus [Castro 2006]
- PDE5 gene expression and activity are androgen-dependent in vas deferens; Homo sapiens, Oryctolagus cuniculus [Mancina 2005]
- PDE5 in Pukinje neurons may play a role in limiting the cGMP-mediated long-term depression response; Mus musculus [Bender 2004]
- PDE5 may be involved in the cyclic nucleotide-mediated control of smooth muscle tone; Homo sapiens [Oelke 2006]
- PDE5 regulation of cGMP intracellular levels is not involved in the control of progression of smooth muscle cell cycle, but may represent one of the markers of the contractile phenotype; Homo sapiens [Dolci 2006]
- PDE6 contains two regulatory GAF domains, of which one (GAF A) binds cGMP and regulates the activity of the PDE6 holoenzyme; Gallus gallus [Martinez 2008]
- analysis of diverse complxes formed by subunits Pgamma with GTP or GDP and outer segments, the complexes are extracted from membranes and isolated. Analysis of the function of the single complexes in PDE regulation, overview; Bos taurus [Yamazaki 2010a]
- cGMP levels in the spinal cord are controlled by a number of enzyme isoforms, that can be present in the same cell. Role of NO-cGMP signaling in nociceptive processing; Rattus norvegicus [de Vente 2006]
- human chorionic gonadotropin reduces PDE5 expression and enzyme activity in smooth muscle cells, possibly through a pathway involving cAMP; Homo sapiens [Belmonte 2005]
- in mammals the enzyme might play key roles in the aquisition and maintenance of the myoid cell contractile phenotype and more generally in the testis maturation; Rattus norvegicus [Scipioni 2005]
- interaction between the PDE6 gamma subunit with tubulin alpha and beta, specificity and mechanism, detailed overview; Mus musculus, Bos taurus [Chu 2010]
- isoform PDE5 regulates bladder smooth muscle tone, strongly limiting the nitric oxide/cGMP signaling; Rattus norvegicus [Filippi 2007]
- isoform PDE5 regulation of cGMP intracellular levels is not involved in the control of smooth muscle cell cycle progression, but may represent one of the markers of the contractile phenotype; Homo sapiens [Dolci 2006]
- kinetics of a cellular nitric oxide/cGMP/phosphodiesterase-5 pathway; Rattus norvegicus [Mo 2004]
- preincubation with cGMP increases catalytic activity for cGMP degradation, thus elevated cellular cGMP initiates a physiological negative feedback on the cGMP pathway by increasing the affinity of the PDE5 catalytic site for cGMP; Bos taurus [Blount 2007]
- prenylation of the enzyme is required for plasma-membrane targeting; Drosophila melanogaster [Day 2008]
- role for cG-PDE in modulating cGMP transport and efflux; Drosophila sp. (in: flies) [Day 2006]
- 3',5'-cGMP + H2O -> 5'-GMP; Homo sapiens, Rattus norvegicus, Mus musculus [Chen 2009, Tollefson 2010, Kim 2009, Schaefer 2009, Kato 2009, Laties 2009, Sejima 2009, Koehler 2009, Gur 2008, Cheon 2009, Das 2008, Iseri 2009, Pifarre 2010, Donato 2009, Rybalkina 2010, Kuechler 2018, Guo 2015, Kay?k 2017]
- 3',5'-cGMP + H2O -> 5'-GMP (PDE5 and PDE6 show specificity for cGMP relative to cAMP); Bos taurus [Barren 2009]
- 3',5'-cGMP + H2O -> 5'-GMP (PDE5 is cGMP-specific); Homo sapiens [Tamimi 2010]
- 3',5'-cGMP + H2O -> 5'-GMP (PDE5 specifically targets 3',5'-cyclic GMP); Rattus norvegicus [Dadvar 2009]
- 3',5'-cGMP + H2O -> 5'-GMP (allosteric cGMP-binding sites of PDE5 could regulate cGMP signaling by sequestering cGMP from cGMP-dependent protein kinase and perhaps from the PDE5 catalytic site as well. The cGMP sequestered by binding of cGMP to PDE5 R domain significantly dampens activation of cGMP-dependent protein kinase and hydrolysis of cGMP by PDE5 C domain); Bos taurus [Kotera 2004]
- 3',5'-cGMP + H2O -> 5'-GMP (suPDE5 regulates cGMP levels in sperm, which in turn modulate sperm motility); Strongylocentrotus purpuratus [Su 2006]
- 3',5'-cGMP + H2O -> guanosine 5'-phosphate (phosphodiesterase 5 converts the second messenger 3',5'-cGMP to its inactive form); Homo sapiens [Burnett 2005]
- guanosine 3',5'-cyclic phosphate + H2O -> guanosine 5'-phosphate; Homo sapiens, Bos taurus, Rattus norvegicus, Mus musculus, Canis lupus familiaris, Lithobates pipiens, Oryctolagus cuniculus, Rana sp., Dictyostelium discoideum, Dictyostelium [Lin 2000, Francis 2000, Okada 2002, Giordano 2001, Hosogai 2001, Liu 2002, Sopory 2004, Senzaki 2001, Sopory 2003, Wang 2003, Yamazaki 2002, van Staveren 2002, Ni 2001, Wang 2001, Cote 2000, Meima 2002, Bosgraaf 2002, Sung 2003]
- guanosine 3',5'-cyclic phosphate + H2O -> guanosine 5'-phosphate (very low activity with cAMP); Dictyostelium discoideum [Kuwayama 2001]

Substrates and products:
- tadalafil is not degraded by PDE5; Homo sapiens, Bos taurus [Reingruber 2008]
- 2'-O-anthraniloyl cGMP + H2O -> 2'-O-anthraniloyl GMP; Rattus norvegicus [Okada 2002]
- 2'-O-anthraniloyl-cGMP + H2O -> ? (phosphorylation increases affinity for hydrolysis of 2'-O-anthraniloyl-cGMP by about 3fold); Homo sapiens, Bos taurus [Reingruber 2008]
- 3',5'-cAMP + H2O -> 5'-AMP; Bos taurus, Drosophila melanogaster [Sudo 2000, Day 2008]
- 3',5'-cAMP + H2O -> 5'-AMP (activity with 3',5'-cAMP is higher than with 3',5'-cGMP, PDE6); Bos taurus, Bos taurus PDE6 [Bischoff 2004]
- 3',5'-cAMP + H2O -> 5'-AMP (very low activity); Gallus gallus [Huang 2004]
- 3',5'-cGMP + H2O -> 5'-GMP; Rattus norvegicus, Bos taurus, Lithobates catesbeianus, Mycolicibacterium smegmatis, Mycobacterium tuberculosis variant bovis, Cavia porcellus, Bombyx mori, Bacillus licheniformis, Rhinella marina, Lithobates grylio, Mus musculus, Strongylocentrotus purpuratus, Homo sapiens, Gallus gallus, Drosophila melanogaster, Sus scrofa, Danio rerio, Plasmodium falciparum [Francis 1988, Deterre 1986, Kawamura 1986, Bhatnager 1984, Hurley 1982a, Hurley 1982b, Liebman 1982, Methven 1980, Morishima 1975, Hwang 1974, Russell 1973, Caretta 1986, Kawamura 1993, Artemyev 1996, Srivastava 1995, Thomas 1990, Arshavsky 1992, Tar 1994, Giorgi 1997, Utarabhand 1993, Zhang 2004, Kotera 2004, Huang 2004, Day 2008, Almeida 2008]

References:
[Francis 1988] Francis, S.H.; Corbin, J.D. Purification of cGMP-binding protein phosphodiesterase from rat lung (1988), Methods Enzymol., 159, 722-729.
[Yamazaki 1988a] Yamazaki, A.; Bitensky, M.W.; Casnellie, J.E. Photoaffinity labeling of high-affinity cGMP-specific noncatalytic binding sites on cGMP phosphodiesterase of rod outer segments (1988), Methods Enzymol., 159, 730-736.
[Deterre 1986] Deterre, P.; Bigay, J.; Robert, M.; Pfister, C.; Kuhn, H.; Chabre, M. Activation of retinal rod cyclic GMP-phosphodiesterase by transducin: characterization of the complex formed by phosphodiesterase inhibitor and transducin alpha-subunit (1986), Proteins Struct. Funct. Genet., 1, 188-193.
[Kawamura 1986] Kawamura, S.; Murakami, M. Characterization of the light-induced increase in the Michaelis constant of the cGMP phosphodiesterase in frog rod outer segments (1986), Biochim. Biophys. Acta, 870, 256-266.
[Bhatnager 1984] Bhatnager, N.B.; Bhatnagar, R.; Venkitasubramanian, T.A. Characterization and metabolism of cyclic guanosine 35-monophosphate in Mycobacterium smegmatis (1984), Biochem. Biophys. Res. Commun., 121, 634-640.
[Hurley 1982a] Hurley, J.B.; Stryer, L. Purification and characterization of the gamma regulatory subunit of the cyclic GMP phosphodiesterase from retinal rod outer segments (1982), J. Biol. Chem., 257, 11094-11099.
[Hurley 1982b] Hurley, J.B. Isolation and assay of a phosphodiesterase inhibitor from retinal rod outer segments (1982), Methods Enzymol., 81, 542-547.
[Liebman 1982] Liebman, P.A.; Tavormina Evanczuk, A. Real time assay of rod disk membrane cGMP phosphodiesterase and its controller enzymes (1982), Methods Enzymol., 81, 532-542.
[Methven 1980] Methven, P.; Lemon, M.; Bhoola, K. The metabolism of cyclic nucleotides in the guinea-pig pancreas. Cyclic AMP phosphodiesterase and cyclic GMP phosphodiesterase (1980), Biochem. J., 186, 491-498.
[Morishima 1975] Morishima, I. Cylic nucleotide phosphodiesterase in silkworm. Characterization of cyclic GMP phosphodiesterase (1975), Biochim. Biophys. Acta, 410, 310-317.
[Hwang 1974] Hwang, T.C.; Clark, V.L.; Bernlohr, R.W. Guanosine 3',5'-cyclic monophosphate phosphodiesterase activity of Bacillus licheniformis (1974), Biochem. Biophys. Res. Commun., 58, 707-713.
[Russell 1973] Russell, T.R.; Terasaki, W.L.; Appleman, M.M. Separate phosphodiesterases for the hydrolysis of cyclic adenosine 3,5-monophosphate and cyclic guanosine 3,5-monophosphate in rat liver (1973), J. Biol. Chem., 248, 1334-1340.
[Caretta 1986] Caretta, A.; Stein, P.J. Light- and nucleotide-dependent binding of phosphodiesterase to rod disk membranes: correlation with light-scattering changes and vesicle aggregation (1986), Biochemistry, 25, 2335-2341.
[Kawamura 1993] Kawamura, S. Rhodopsin phosphorylation as a mechanism of cyclic GMP phosphodiesterase regulation by S-modulin (1993), Nature, 362, 855-857.
[Artemyev 1996] Artemyev, N.O.; Natochin, M.; Busman, M.; Schey, K.L.; Ha mM, H.E. Mechanism of photoreceptor cGMP phosphodiesterase inhibition by its gamma subunits (1996), Proc. Natl. Acad. Sci. USA, 93, 5407-5412.
[Srivastava 1995] Srivastava, D.; Fox, D.A.; Hurwitz, R.L. Effects of magnesium on cyclic GMP hydrolysis by the bovine retinal rod cyclic GMP phosphodiesterase (1995), Biochem. J., 308, 653-658.
[Thomas 1990] Thomas, M.K.; Francis, S.H.; Corbin, J.D. Characterization of a purified bovine lung cGMP-binding cGMP phosphodiesterase (1990), J. Biol. Chem., 265, 14964-14970.
[Arshavsky 1992] Arshavsky, V.Y.; Dumke, C.L.; Bownds, M.D. Noncatalytic cGMP-binding sites of amphibian rod cGMP phosphodiesterase control interaction with its inhibitory gamma-subunits (1992), J. Biol. Chem., 267, 24501-24507.
[Tar 1994] Tar, A.; Ting, T.D.; Ho, Y.K. Purification of bovine retinal cGMP phosphodiesterase (1994), Methods Enzymol., 238, 3-12.
[Giorgi 1997] Giorgi, M.; Girodano, D.; Caniglia, C.; Biagioni, S.; Augusti-Tocco, G. Induction of cyclic AMP and cyclic GMP 3¦:5¦-cyclic nucleotide phosphodiesterase activities in neuroblastoma lines under differentiating conditions (1997), Int. J. Dev. Neurosci., 15, 309-319.
[Utarabhand 1993] Utarabhand, P. Partial purification of cyclic guanosine monophosphate phosphodiesterase from sea urchin (Strongylocentrotus purpuratus) sperm (1993), Comp. Biochem. Physiol. B, 104, 577-581.
[Lin 2000] Lin, C.S.; Lau, A.; Tu, R.; Lue, T.F. Expression of three isoforms of cGMP-binding cGMP-specific phosphodiesterase (PDE5) in human penile cavernosum (2000), Biochem. Biophys. Res. Commun., 268, 628-635.
[Kuwayama 2001] Kuwayama, H.; Snippe, H.; Derks, M.; Roelofs, J.; Van Haastert, P.J. Identification and characterization of DdPDE3, a cGMP-selective phosphodiesterase from Dictyostelium (2001), Biochem. J., 353, 635-644.
[Sudo 2000] Sudo, T.; Tachibana, K.; Toga, K.; Tochizawa, S.; Inoue, Y.; Kimura, Y.; Hidaka, H. Potent effects of novel anti-platelet aggregatory cilostamide analogues on recombinant cyclic nucleotide phosphodiesterase isozyme activity (2000), Biochem. Pharmacol., 59, 347-356.
[Francis 2000] Francis, S.H.; Turko, I.V.; Grimes, K.A.; Corbin, J.D. Histidine-607 and histidine-643 provide important interactions for metal support of catalysis in phosphodiesterase-5 (2000), Biochemistry, 39, 9591-9596.
[Okada 2002] Okada, D.; Asakawa, S. Allosteric activation of cGMP-specific, cGMP-binding phosphodiesterase (PDE5) by cGMP (2002), Biochemistry, 41, 9672-9679.
[Giordano 2001] Giordano, D.; De Stefano, M.E.; Citro, G.; Modica, A.; Giorgi, M. Expression of cGMP-binding cGMP-specific phosphodiesterase (PDE5) in mouse tissues and cell lines using an antibody against the enzyme amino-terminal domain (2001), Biochim. Biophys. Acta, 1539, 16-27.
[Hosogai 2001] Hosogai, N.; Seki, J.; Goto, T. Reciprocal regulation of cyclic GMP content by cyclic GMP-phosphodiesterase and guanylate cyclase in SHR with CsA-induced nephrotoxicity (2001), Br. J. Pharmacol., 134, 995-1002.
[Liu 2002] Liu, L.; Underwood, T.; Li, H.; Pamukcu, R.; Thompson, W.J. Specific cGMP binding by the cGMP binding domains of cGMP-binding cGMP specific phosphodiesterase (2002), Cell. Signal., 14, 45-51.
[Sopory 2004] Sopory, S.; Kaur, T.; Visweswariah, S.S. The cGMP-binding, cGMP-specific phosphodiesterase (PDE5): intestinal cell expression, regulation and role in fluid secretion (2004), Cell. Signal., 16, 681-692.
[Senzaki 2001] Senzaki, H.; Smith, C.J.; Juang, G.J.; Isoda, T.; Mayer, S.P.; Ohler, A.; Paolocci, N.; Tomaselli, G.F.; Hare, J.M.; Kass, D.A. Cardiac phosphodiesterase 5 (cGMP-specific) modulates beta-adrenergic signaling in vivo and is down-regulated in heart failure (2001), FASEB J., 15, 1718-1726.
[Sopory 2003] Sopory, S.; Balaji, S.; Srinivasan, N.; Visweswariah, S.S. Modeling and mutational analysis of the GAF domain of the cGMP-binding, cGMP-specific phosphodiesterase, PDE5 (2003), FEBS Lett., 539, 161-166.
[Wang 2003] Wang, P.; Wu, P.; Egan, R.W.; Billah, M.M. Identification and characterization of a new human type 9 cGMP-specific phosphodiesterase splice variant (PDE9A5). Differential tissue distribution and subcellular localization of PDE9A variants (2003), Gene, 314, 15-27.
[Yamazaki 2002] Yamazaki, M.; Li, N.; Bondarenko, V.A.; Yamazaki, R.K.; Baehr, W.; Yamazaki, A. Binding of cGMP to GAF domains in amphibian rod photoreceptor cGMP phosphodiesterase (PDE). Identification of GAF domains in PDE alphabeta subunits and distinct domains in the PDE gamma subunit involved in stimulation of cGMP binding to GAF domains (2002), J. Biol. Chem., 277, 40675-40686.
[van Staveren 2002] van Staveren, W.C.; Glick, J.; Markerink-van Ittersum, M.; Shimizu, M.; Beavo, J.A.; Steinbusch, H.W.; de Vente, J. Cloning and localization of the cGMP-specific phosphodiesterase type 9 in the rat brain (2002), J. Neurocytol., 31, 729-741.
[Ni 2001] Ni, X.P.; Safai, M.; Gardner, D.G.; Humphreys, M.H. Increased cGMP phosphodiesterase activity mediates renal resistance to ANP in rats with bile duct ligation (2001), Kidney Int., 59, 1264-1273.
[Wang 2001] Wang, P.; Wu, P.; Myers, J.G.; Stamford, A.; Egan, R.W.; Billah, M.M. Characterization of human, dog and rabbit corpus cavernosum type 5 phosphodiesterases (2001), Life Sci., 68, 1977-1987.
[Cote 2000] Cote, R.H. Kinetics and regulation of cGMP binding to noncatalytic binding sites on photoreceptor phosphodiesterase (2000), Methods Enzymol., 315, 646-672.
[Meima 2002] Meima, M.E.; Biondi, R.M.; Schaap, P. Identification of a novel type of cGMP phosphodiesterase that is defective in the chemotactic stmF mutants (2002), Mol. Biol. Cell, 13, 3870-3877.
[Bosgraaf 2002] Bosgraaf, L.; Russcher, H.; Snippe, H.; Bader, S.; Wind, J.; Van Haastert, P.J.M. Identification and characterization of two unusual cGMP-stimulated phosphodiesterases in Dictyostelium (2002), Mol. Biol. Cell, 13, 3878-3889.
[Sung 2003] Sung, B.J.; Hwang, K.Y.; Jeon, Y.H.; Lee, J.I.; Heo, Y.S.; Kim, J.H.; Moon, J.; Yoon, J.M.; Hyun, Y.L.; Kim, E.; Eum, S.J.; Park, S.Y.; Lee, J.O.; Lee, T.G.; Ro, S.; Cho, J.M. Structure of the catalytic domain of human phosphodiesterase 5 with bound drug molecules (2003), Nature, 425, 98-102.
[Burnett 2005] Burnett, A.L. Phosphodiesterase 5 mechanisms and therapeutic applications (2005), Am. J. Cardiol., 96, 29M-31M.
[Dolci 2006] Dolci, S.; Belmonte, A.; Santone, R.; Giorgi, M.; Pellegrini, M.; Carosa, E.; Piccione, E.; Lenzi, A.; Jannini, E.A. Subcellular localization and regulation of type-1C and type-5 phosphodiesterases (2006), Biochem. Biophys. Res. Commun., 341, 837-846.
[Yuasa 2005] Yuasa, K.; Mi-Ichi, F.; Kobayashi, T.; Yamanouchi, M.; Kotera, J.; Kita, K.; Omori, K. PfPDE1, a novel cGMP-specific phosphodiesterase from the human malaria parasite Plasmodium falciparum (2005), Biochem. J., 392, 221-229.
[Day 2006] Day, J.P.; Houslay, M.D.; Davies, S.A. A novel role for a Drosophila homologue of cGMP-specific phosphodiesterase in the active transport of cGMP (2006), Biochem. J., 393, 481-488.
[Zhang 2004] Zhang, J.; Kuvelkar, R.; Wu, P.; Egan, R.W.; Billah, M.M.; Wang, P. Differential inhibitor sensitivity between human recombinant and native photoreceptor cGMP-phosphodiesterases (PDE6s) (2004), Biochem. Pharmacol., 68, 867-873.
[Castro 2006] Castro, L.R.; Verde, I.; Cooper, D.M.; Fischmeister, R. Cyclic guanosine monophosphate compartmentation in rat cardiac myocytes (2006), Circulation, 113, 2221-2228.
[Kotera 2004] Kotera, J.; Francis, S.H.; Grimes, K.A.; Rouse, A.; Blount, M.A.; Corbin, J.D. Allosteric sites of phosphodiesterase-5 sequester cyclic GMP (2004), Front. Biosci., 9, 378-386.
[Scipioni 2005] Scipioni, A.; Stefanini, S.; Santone, R.; Giorgi, M. Immunohistochemical localisation of PDE5 in Leydig and myoid cells of prepuberal and adult rat testis (2005), Histochem. Cell Biol., 124, 401-407.
[Bischoff 2004] Bischoff, E. Potency, selectivity, and consequences of nonselectivity of PDE inhibition (2004), Int. J. Impot. Res., 16, S11-S14.
[Huai 2004] Huai, Q.; Liu, Y.; Francis, S.H.; Corbin, J.D.; Ke, H. Crystal structures of phosphodiesterases 4 and 5 in complex with inhibitor 3-isobutyl-1-methylxanthine suggest a conformation determinant of inhibitor selectivity (2004), J. Biol. Chem., 279, 13095-13101.
[Mo 2004] Mo, E.; Amin, H.; Bianco, I.H.; Garthwaite, J. Kinetics of a cellular nitric oxide/cGMP/phosphodiesterase-5 pathway (2004), J. Biol. Chem., 279, 26149-26158.
[Huang 2004] Huang, D.; Hinds, T.R.; Martinez, S.E.; Doneanu, C.; Beavo, J.A. Molecular determinants of cGMP binding to chicken cone photoreceptor phosphodiesterase (2004), J. Biol. Chem., 279, 48143-48151.
[Belmonte 2005] Belmonte, A.; Ticconi, C.; Dolci, S.; Giorgi, M.; Zicari, A.; Lenzi, A.; Jannini, E.A.; Piccione, E. Regulation of phosphodiesterase 5 expression and activity in human pregnant and non-pregnant myometrial cells by human chorionic gonadotropin (2005), J. Soc. Gynecol. Investig., 12, 570-577.
[Su 2006] Su, Y.H.; Vacquier, V.D. Cyclic GMP-specific phosphodiesterase-5 regulates motility of sea urchin spermatozoa (2006), Mol. Biol. Cell, 17, 114-121.
[Mancina 2005] Mancina, R.; Filippi, S.; Marini, M.; Morelli, A.; Vignozzi, L.; Salonia, A.; Montorsi, F.; Mondaini, N.; Vannelli, G.B.; Donati, S.; Lotti, F.; Forti, G.; Maggi, M. Expression and functional activity of phosphodiesterase type 5 in human and rabbit vas deferens (2005), Mol. Hum. Reprod., 11, 107-115.
[Wunder 2005] Wunder, F.; Tersteegen, A.; Rebmann, A.; Erb, C.; Fahrig, T.; Hendrix, M. Characterization of the first potent and selective PDE9 inhibitor using a cGMP reporter cell line (2005), Mol. Pharmacol., 68, 1775-1781.
[Bender 2004] Bender, A.T.; Beavo, J.A. Specific localized expression of cGMP PDEs in Purkinje neurons and macrophages (2004), Neurochem. Int., 45, 853-857.
[Dell'Agli 2006] Dell'Agli, M.; Galli, G.V.; Bosisio, E. Inhibition of cGMP-phosphodiesterase-5 by biflavones of Ginkgo biloba (2006), Planta Med., 72, 468-470.
[Oelke 2006] Oelke, M.; Hedlund, P.; Albrecht, K.; Ellinghaus, P.; Stief, C.G.; Jonas, U.; Andersson, K.E.; Uckert, S. Expression of cAMP and cGMP-phosphodiesterase isoenzymes 3, 4, and 5 in the human clitoris: immunohistochemical and molecular biology study (2006), Urology, 67, 1111-1116.
[Knight 2007] Knight, S.; Snellen, H.; Humphreys, M.; Baylis, C. Increased renal phosphodiesterase-5 activity mediates the blunted natriuretic response to ANP in the pregnant rat (2007), Am. J. Physiol. Renal Physiol., 292, F655-F659.
[Bader 2007] Bader, S.; Kortholt, A.; Van Haastert, P.J. Seven Dictyostelium discoideum phosphodiesterases degrade three pools of cAMP and cGMP (2007), Biochem. J., 402, 153-161.
[Zoraghi 2007] Zoraghi, R.; Francis, S.H.; Corbin, J.D. Critical amino acids in phosphodiesterase-5 catalytic site that provide for high-affinity interaction with cyclic guanosine monophosphate and inhibitors (2007), Biochemistry, 46, 13554-13563.
[Biswas 2008] Biswas, K.H.; Sopory, S.; Visweswariah, S.S. The GAF domain of the cGMP-binding, cGMP-specific phosphodiesterase (PDE5) is a sensor and a sink for cGMP (2008), Biochemistry, 47, 3534-3543.
[Witwicka 2007] Witwicka, H.; Kobialka, M.; Siednienko, J.; Mitkiewicz, M.; Gorczyca, W.A. Expression and activity of cGMP-dependent phosphodiesterases is up-regulated by lipopolysaccharide (LPS) in rat peritoneal macrophages (2007), Biochim. Biophys. Acta, 1773, 209-218.
[Xiong 2006] Xiong, Y.; Lu, H.T.; Li, Y.; Yang, G.F.; Zhan, C.G. Characterization of a catalytic ligand bridging metal ions in phosphodiesterases 4 and 5 by molecular dynamics simulations and hybrid quantum mechanical/molecular mechanical calculations (2006), Biophys. J., 91, 1858-1867.
[Murthy 2008a] Murthy, K.S. Contractile agonists attenuate cGMP levels by stimulating phosphorylation of cGMP-specific PDE5; an effect mediated by RhoA/PKC-dependent inhibition of protein phosphatase 1 (2008), Br. J. Pharmacol., 2008, 1-11.
[Nagendran 2007] Nagendran, J.; Archer, S.L.; Soliman, D.; Gurtu, V.; Moudgil, R.; Haromy, A.; St Aubin, C.; Webster, L.; Rebeyka, I.M.; Ross, D.B.; Light, P.E.; Dyck, J.R.; Michelakis, E.D. Phosphodiesterase type 5 is highly expressed in the hypertrophied human right ventricle, and acute inhibition of phosphodiesterase type 5 improves contractility (2007), Circulation, 116, 238-248.
[Lin 2006] Lin, C.S.; Lin, G.; Xin, Z.C.; Lue, T.F. Expression, distribution and regulation of phosphodiesterase 5 (2006), Curr. Pharm. Des., 12, 3439-3457.
[Filippi 2007] Filippi, S.; Morelli, A.; Sandner, P.; Fibbi, B.; Mancina, R.; Marini, M.; Gacci, M.; Vignozzi, L.; Vannelli, G.B.; Carini, M.; Forti, G.; Maggi, M. Characterization and functional role of androgen-dependent PDE5 activity in the bladder (2007), Endocrinology, 148, 1019-1029.
[Rutten 2007] Rutten, K.; Prickaerts, J.; Hendrix, M.; van der Staay, F.J.; Sik, A.; Blokland, A. Time-dependent involvement of cAMP and cGMP in consolidation of object memory: studies using selective phosphodiesterase type 2, 4 and 5 inhibitors (2007), Eur. J. Pharmacol., 558, 107-112.
[Wilson 2006] Wilson, S.J.; Smyth, E.M. Internalization and recycling of the human prostacyclin receptor is modulated through its isoprenylation-dependent interaction with the delta subunit of cGMP phosphodiesterase 6 (2006), J. Biol. Chem., 281, 11780-11786.
[Guo 2006] Guo, L.W.; Muradov, H.; Hajipour, A.R.; Sievert, M.K.; Artemyev, N.O.; Ruoho, A.E. The inhibitory gamma subunit of the rod cGMP phosphodiesterase binds the catalytic subunits in an extended linear structure (2006), J. Biol. Chem., 281, 15412-15422.
[Grant 2006] Grant, J.E.; Guo, L.W.; Vestling, M.M.; Martemyanov, K.A.; Arshavsky, V.Y.; Ruoho, A.E. The N terminus of GTP gamma S-activated transducin alpha-subunit interacts with the C terminus of the cGMP phosphodiesterase gamma-subunit (2006), J. Biol. Chem., 281, 6194-6202.
[de Vente 2006] de Vente, J.; Markerink-van Ittersum, M.; Vles, J.S. The role of phosphodiesterase isoforms 2, 5, and 9 in the regulation of NO-dependent and NO-independent cGMP production in the rat cervical spinal cord (2006), J. Chem. Neuroanat., 31, 275-303.
[Tsang 2006] Tsang, S.H.; Woodruff, M.L.; Chen, C.K.; Yamashita, C.Y.; Cilluffo, M.C.; Rao, A.L.; Farber, D.B.; Fain, G.L. GAP-independent termination of photoreceptor light response by excess gamma subunit of the cGMP-phosphodiesterase (2006), J. Neurosci., 26, 4472-4480.
[Blount 2007] Blount, M.A.; Zoraghi, R.; Bessay, E.P.; Beasley, A.; Francis, S.H.; Corbin, J.D. Conversion of phosphodiesterase-5 (PDE5) catalytic site to higher affinity by PDE5 inhibitors (2007), J. Pharmacol. Exp. Ther., 323, 730-737.
[Guo 2007] Guo, L.W.; Assadi-Porter, F.M.; Grant, J.E.; Wu, H.; Markley, J.L.; Ruoho, A.E. One-step purification of bacterially expressed recombinant transducin alpha-subunit and isotopically labeled PDE6 gamma-subunit for NMR analysis (2007), Protein Expr. Purif., 51, 187-197.
[Day 2008] Day, J.P.; Cleghon, V.; Houslay, M.D.; Davies, S.A. Regulation of a Drosophila melanogaster cGMP-specific phosphodiesterase by prenylation and interaction with a prenyl-binding protein (2008), Biochem. J., 414, 363-374.
[Almeida 2008] Almeida, C.B.; Traina, F.; Lanaro, C.; Canalli, A.A.; Saad, S.T.; Costa, F.F.; Conran, N. High expression of the cGMP-specific phosphodiesterase, PDE9A, in sickle cell disease (SCD) and the effects of its inhibition in erythroid cells and SCD neutrophils (2008), Br. J. Haematol., 142, 836-844.
[Sasseville 2008] Sasseville, M.; Cote, N.; Gagnon, M.C.; Richard, F.J. Up-regulation of 3',5'-cyclic guanosine monophosphate-specific phosphodiesterase in the porcine cumulus-oocyte complex affects steroidogenesis during in vitro maturation (2008), Endocrinology, 149, 5568-5576.
[Santos-Silva 2008] Santos-Silva, A.J.; Cairrao, E.; Morgado, M.; Alvarez, E.; Verde, I. PDE4 and PDE5 regulate cyclic nucleotides relaxing effects in human umbilical arteries (2008), Eur. J. Pharmacol., 582, 102-109.
[Heikaus 2008] Heikaus, C.C.; Stout, J.R.; Sekharan, M.R.; Eakin, C.M.; Rajagopal, P.; Brzovic, P.S.; Beavo, J.A.; Klevit, R.E. Solution structure of the cGMP binding GAF domain from phosphodiesterase 5: insights into nucleotide specificity, dimerization, and cGMP-dependent conformational change (2008), J. Biol. Chem., 283, 22749-22759.
[Martinez 2008] Martinez, S.E.; Heikaus, C.C.; Klevit, R.E.; Beavo, J.A. The structure of the GAF A domain from phosphodiesterase 6C reveals determinants of cGMP binding, a conserved binding surface, and a large cGMP-dependent conformational change (2008), J. Biol. Chem., 283, 25913-25919.
[Reingruber 2008] Reingruber, J.; Holcman, D. Estimating the rate constant of cyclic GMP hydrolysis by activated phosphodiesterase in photoreceptors (2008), J. Chem. Phys., 129, 145102.
[Chen 2009] Chen, C.Y.; Chang, Y.H.; Bau, D.T.; Huang, H.J.; Tsai, F.J.; Tsai, C.H.; Chen, C.Y. Discovery of potent inhibitors for phosphodiesterase 5 by virtual screening and pharmacophore analysis (2009), Acta Pharmacol. Sin., 30, 1186-1194.
[Tollefson 2010] Tollefson, M.B.; Acker, B.A.; Jacobsen, E.J.; Hughes, R.O.; Walker, J.K.; Fox, D.N.; Palmer, M.J.; Freeman, S.K.; Yu, Y.; Bond, B.R. 1-(2-(2,2,2-Trifluoroethoxy)ethyl)-1H-pyrazolo[4,3-d]pyrimidines as potent phosphodiesterase 5 (PDE5) inhibitors (2010), Bioorg. Med. Chem. Lett., 20, 3125-3128.
[Tamimi 2010] Tamimi, N.A.; Mincik, I.; Haughie, S.; Lamb, J.; Crossland, A.; Ellis, P. A placebo-controlled study investigating the efficacy and safety of the phosphodiesterase type 5 inhibitor UK-369,003 for the treatment of men with lower urinary tract symptoms associated with clinical benign prostatic hyperplasia (2010), BJU Int., 106, 674-680.
[Kim 2009] Kim, T.E.; Kim, B.H.; Kim, J.R.; Lim, K.S.; Hong, J.H.; Kim, K.P.; Kim, H.S.; Shin, S.G.; Jang, I.J.; Yu, K.S. Effect of food on the pharmacokinetics of the oral phosphodiesterase 5 inhibitor udenafil for the treatment of erectile dysfunction (2009), Br. J. Clin. Pharmacol., 68, 43-46.
[Schaefer 2009] Schaefer, S.; Ellinghaus, P.; Janssen, W.; Kramer, F.; Lustig, K.; Milting, H.; Kast, R.; Klein, M. Chronic inhibition of phosphodiesterase 5 does not prevent pressure-overload-induced right-ventricular remodelling (2009), Cardiovasc. Res., 82, 30-39.
[Dadvar 2009] Dadvar, P.; Kovanich, D.; Folkers, G.E.; Rumpel, K.; Raijmakers, R.; Heck, A.J. Phosphatidylethanolamine-binding proteins, including RKIP, exhibit affinity for phosphodiesterase-5 inhibitors (2009), ChemBioChem, 10, 2654-2662.
[Kato 2009] Kato, N.; Mashita, Y.; Kato, S.; Mitsufuji, S.; Yoshikawa, T.; Takeuchi, K. Sildenafil, an inhibitor of phosphodiesterase subtype 5, prevents indomethacin-induced small-intestinal ulceration in rats via a NO/cGMP-dependent mechanism (2009), Digest. Dis. Sci., 54, 2346-2356.
[Laties 2009] Laties, A.M. Vision disorders and phosphodiesterase type 5 inhibitors: a review of the evidence to date (2009), Drug Saf., 32, 1-18.
[Barren 2009] Barren, B.; Gakhar, L.; Muradov, H.; Boyd, K.K.; Ramaswamy, S.; Artemyev, N.O. Structural basis of phosphodiesterase 6 inhibition by the C-terminal region of the gamma-subunit (2009), EMBO J., 28, 3613-3622.
[Sejima 2009] Sejima, H.; Tominaga, K.; Egawa, T.; Ikeda, M.; Shibuya, K.; Kameyama, N.; Yamauchi, A.; Shuto, H.; Kataoka, Y. Gender differences in tail-skin flushing induced by nitrates and phosphodiesterase type 5 inhibitors in a climacteric mouse model (2009), Eur. J. Pharmacol., 624, 66-70.
[Koehler 2009] Koehler, T.S.; McVary, K.T. The relationship between erectile dysfunction and lower urinary tract symptoms and the role of phosphodiesterase type 5 inhibitors (2009), Eur. Urol., 55, 38-48.
[Gur 2008] Gur, S.; Sikka, S.C.; Hellstrom, W.J. Novel phosphodiesterase-5 (PDE5) inhibitors in the alleviation of erectile dysfunction due to diabetes and ageing-induced oxidative stress (2008), Expert Opin. Investig. Drugs, 17, 855-864.
[Cheon 2009] Cheon, Y.K.; Cho, Y.D.; Moon, J.H.; Im, H.H.; Jung, Y.; Lee, J.S.; Lee, M.S.; Shim, C.S. Effects of vardenafil, a phosphodiesterase type-5 inhibitor, on sphincter of Oddi motility in patients with suspected biliary sphincter of Oddi dysfunction (2009), Gastrointest. Endosc., 69, 1111-1116.
[Das 2008] Das, A.; Xi, L.; Kukreja, R.C. Protein kinase G-dependent cardioprotective mechanism of phosphodiesterase-5 inhibition involves phosphorylation of ERK and GSK3beta (2008), J. Biol. Chem., 283, 29572-29585.
[Iseri 2009] Iseri, S.O.; Ersoy, Y.; Ercan, F.; Yuksel, M.; Atukeren, P.; Gumustas, K.; Alican, I. The effect of sildenafil, a phosphodiesterase-5 inhibitor, on acetic acid-induced colonic inflammation in the rat (2009), J. Gastroenterol. Hepatol., 24, 1142-1148.
[Pifarre 2010] Pifarre, P.; Prado, J.; Giralt, M.; Molinero, A.; Hidalgo, J.; Garcia, A. Cyclic GMP phosphodiesterase inhibition alters the glial inflammatory response, reduces oxidative stress and cell death and increases angiogenesis following focal brain injury (2010), J. Neurochem., 112, 807-817.
[Donato 2009] Donato, M.A.; Saraiva, K.L.; Soares e Silva, A.K.; Wanderley, M.I.; Peixoto, C.A. Follicle development and luteal cell morphology altered by phosphodiesterase-5 inhibitor (2009), Micron, 40, 845-850.
[Rybalkina 2010] Rybalkina, I.G.; Tang, X.B.; Rybalkin, S.D. Multiple affinity states of cGMP-specific phosphodiesterase for sildenafil inhibition defined by cGMP-dependent and cGMP-independent mechanisms (2010), Mol. Pharmacol., 77, 670-677.
[Yamazaki 2010a] Yamazaki, A.; Bondarenko, V.A.; Matsuura, I.; Tatsumi, M.; Kurono, S.; Komori, N.; Matsumoto, H.; Hayashi, F.; Yamazaki, R.K.; Usukura, J. Mechanism for the regulation of mammalian cGMP phosphodiesterase6. 1: identification of its inhibitory subunit complexes and their roles (2010), Mol. Cell. Biochem., 339, 215-233.
[Lakics 2010] Lakics, V.; Karran, E.H.; Boess, F.G. Quantitative comparison of phosphodiesterase mRNA distribution in human brain and peripheral tissues (2010), Neuropharmacology, 59, 367-374.
[Chu 2010] Chu, U.B.; Song, J.; Mavlyutov, T.A.; Guo, L.W. In vitro interaction of tubulin with the photoreceptor cGMP phosphodiesterase gamma-subunit (2010), Neurosci. Lett., 482, 225-229.
[Kuechler 2018] Kuechler, P.; Zimmermann, G.; Winzker, M.; Janning, P.; Waldmann, H.; Ziegler, S. Identification of novel PDEdelta interacting proteins (2018), Bioorg. Med. Chem., 26, 1426-1434 .
[Guo 2015] Guo, L.; Luo, L.; Ju, R.; Chen, C.; Zhu, L.; Li, J.; Yu, X.; Ye, C.; Zhang, D. Carboxyamidotriazole A novel inhibitor of both cAMP-phosphodiesterases and cGMP-phosphodiesterases (2015), Eur. J. Pharmacol., 746, 14-21 .
[Kay?k 2017] Kay?k, G.; Tuezuen, N.?.; Durdagi, S. Investigation of PDE5/PDE6 and PDE5/PDE11 selective potent tadalafil-like PDE5 inhibitors using combination of molecular modeling approaches, molecular fingerprint-based virtual screening protocols and structure-based pharmacophore development (2017), J. Enzyme Inhib. Med. Chem., 32, 311-330 .